Mirex
Homo sapiens, Comparative Toxicogenomics Database, MeSH D008917

Interactions in context:
- [DDT analog co-treated with Hexachlorocyclohexane analog co-treated with Chlorobenzenes co-treated with Mirex co-treated with Polychlorinated Biphenyls co-treated with Chlordan co-treated with Toxaphene co-treated with Hydrocarbons, Chlorinated] inhibits the reaction [Dihydrotestosterone results in increased expression of AR mRNA] (PMID 21295777)
- [DDT analog co-treated with Hexachlorocyclohexane analog co-treated with Chlorobenzenes co-treated with Mirex co-treated with Polychlorinated Biphenyls co-treated with Chlordan co-treated with Toxaphene co-treated with Aldrin co-treated with Dieldrin] results in increased expression of ESR1 mRNA (PMID 21295777)

Effects on cell and tissue processes:
- Mirex affects hypermethylation of CpG island, in Leukocytes (PMID 25585924)
